EC 1.1.3.38: vanillyl-alcohol oxidase

Reaction catalysed:
- 4-hydroxy-3-methoxy-benzenemethanol + O2 = vanillin + H2O2
Other names: 4-hydroxy-2-methoxybenzyl alcohol oxidase
Comments:
- Converts a wide range of 4-hydroxybenzyl alcohols and 4-hydroxybenzylamines into the corresponding aldehydes.
- The allyl group of 4-allylphenols is also converted into the -CH=CH-CH2OH group.
Class: Oxidoreductases (EC 1.-.-.-) > Acting on the CH-OH group of donors (EC 1.1.-.-) > With oxygen as acceptor (EC 1.1.3.-)
Rhea reactions: 4-hydroxy-3-methoxy-benzenemethanol + O2 = vanillin + H2O2 (RHEA:10036)
Cofactors recorded on its proteins: FAD (1)

Swiss-Prot proteins (1 in 1 organisms):
- Penicillium simplicissimum (Spicaria simplicissima): VAOA (P56216)
